STRN4 (striatin, calmodulin binding protein 4)
Signalling relations curated in SPIKE. Organism: Homo sapiens.

- Interacts with: PLPPR3 (Y2H) [PMID 16169070]; DDX39B (IP) [PMID 16169070]; ASNS (IP) [PMID 16169070]; GDF9 (IP) [PMID 16169070]; PI4KA (IP) [PMID 16169070]; NBEA (IP) [PMID 16169070]; ECSIT (Y2H) [PMID 17145710]; AK5 (IP) [PMID 16169070]; KLHDC2 (IP) [PMID 16169070]; WNT7A (IP) [PMID 16169070]; PPBP (IP) [PMID 16169070]; MCC (Y2H) [PMID 17145710, 17353931]; MIF (IP) [PMID 16169070]; SPRN (Y2H) [PMID 17145710]; MTG1 (Y2H) [PMID 16169070]; SLC25A6 (IP) [PMID 16169070]; MSANTD2 (Y2H) [PMID 16169070, 17145710]; CLDN12 (IP) [PMID 16169070]; DFFA (IP) [PMID 16169070]; WIPI2 (Y2H) [PMID 16169070]; STK24 (IP) [PMID 17353931]